Pathway figure: Key components of the stress response signaling network in C
Paper: ENVIRONMENTALLY INDUCED CHANGES IN CORRELATED RESPONSES TO SELECTION REVEAL VARIABLE PLEIOTROPY ACROSS A COMPLEX GENETIC NETWORK. Kristin L. Sikkink, et al. Evolution. ;69(5):1128-1142. PMC5523853, F1
Possible Homo sapiens genes, matched automatically to the figure's text: IGF1R, IST1, PTEN, HSBP1, PDPK1, PDK1, STK11, SGK1, SIRT1, SMAD2, SKI, RICTOR, MTOR, RHEB, JUN, ELK1, HIF1A, GRB2, EGFR, EGF

Caption: Key components of the stress response signaling network in C. elegans. This diagram depicts a summary of our current knowledge of the molecular interactions between six signaling pathways known to play an important role in stress response. These interacting pathways regulate cellular responses induced by specific (e.g., insulin) or general (e.g., heat) exogenous signals, usually via the activation of receptor (e.g., IGF1R), which in turn activates a series of kinases and other proteins (ovals) that maintain specific signaling states within the cell. Ultimately, these signals change either co-activator binding or the protein conformation of transcription factors (rectangles; e.g., FOXO), which are responsible for downstream responses via the transcriptional activation of large suites of genes. The overall pattern of interwoven signaling across the network leads to a strong prediction of pleiotropy within this system, which is usually verified by the phenotypic outcomes of mutations in key pathway components. Protein families or human protein names are given first, with the C. elegans gene listed below those names. References (indicated by superscripts on pathway labels): 1; 2; 3; 4; 5; 6Honjoh et al. (2009); 7; 8; 9; 10.
